Gprc5d (MGI:MGI:1935037)
GO-CAM causal activity model. Organism: Mus musculus.

Annotated activities:
- Gprc5d acts causally upstream of or within G protein-coupled receptor signaling pathway [sequence alignment: PMID 11311935]
Other statements:
- Gprc5d (located in plasma membrane) [direct assay: PMID 11311935]